Organism: Gibberella zeae (strain ATCC MYA-4620 / CBS 123657 / FGSC 9075 / NRRL 31084 / PH-1) (Wheat head blight fungus) (Fusarium graminearum)

Member: Longiborneol synthase CLM1, gene CLM1, UniProt I1S104, EC 4.2.3.-
  (2E,6E)-farnesyl diphosphate + H2O => (-)-longiborneol + diphosphate [RHEA:83907] PMID:19880637
  Cofactors: Mg(2+), Mn(2+)
  Function: Terpene cyclase involved in the biosynthesis of culmorin, a tricyclic sesquiterpene diol reported to have antifungal activity and some phytotoxicity to wheat coleoptile tissue, contributing to Fusarium head blight disease (Probable) (PubMed:19880637). The terpene cyclase CLM1 is responsible for the cyclization of farnesyl diphosphate into the intermediate longiborneol (PubMed:19880637). Longiborneol is then hydroxylated in a regio- and endo-stereoselective manner at position C-11 by the cytochrome P450 monooxygenase CLM2 to produce culmorin (PubMed:26673640). Additional non-specific oxygenases are also able to hydroxylate longiborneol at other sites than C-11 leading to 3-hydroxylongiborneol, 5-hydroxylongiborneol, 12-hydroxylongiborneol and 15-hydroxylongiborneol (PubMed:26673640). Moreover, another oxygenase capable of installing a C-11 exo-hydroxy group in longiborneol can also yield 11-epi-acetylculmorin (PubMed:26673640). The production of these longiborneol derivatives is dwarfed by the high abundance of culmorin, suggesting that CLM2 displays superior enzymatic activity to the unidentified, possibly promiscuous, additional oxygenases (PubMed:26673640).
  Evidence for the pathway: experimental (PMID:19880637)
Member: Cytochrome P450 monooxygenase CLM2, gene CLM2, UniProt A0A098D1J7, EC 1.-.-.-
  (-)-longiborneol + reduced [NADPH--hemoprotein reductase] + O2 => culmorin + oxidized [NADPH--hemoprotein reductase] + H2O + H(+) [RHEA:83903] PMID:26673640
  Cofactors: heme
  Location: Membrane; Single-pass membrane protein
  Evidence for the pathway: experimental (PMID:26673640)
Member: Fatty acid synthase subunit alpha, gene FG00036, UniProt I1R9A6, EC 2.3.1.86, 1.1.1.100, 2.3.1.41
  acetyl-CoA + n malonyl-CoA + 2n NADPH + 4n H(+) = a long-chain-acyl-CoA + n CoA + n CO2 + 2n NADP(+). PMID:30395461
  a fatty acyl-[ACP] + malonyl-[ACP] + H(+) = a 3-oxoacyl-[ACP] + holo-[ACP] + CO2 [RHEA:22836]
  a (3R)-hydroxyacyl-[ACP] + NADP(+) = a 3-oxoacyl-[ACP] + NADPH + H(+) [RHEA:17397]
  Evidence for the pathway: curator inference (PMID:30395461)
Member: Fatty acid synthase subunit beta, gene FG00037, UniProt I1S489, EC 2.3.1.86, 3.1.2.14, 4.2.1.59, 1.3.1.9, 2.3.1.38, 2.3.1.39
  acetyl-CoA + n malonyl-CoA + 2n NADPH + 4n H(+) = a long-chain-acyl-CoA + n CoA + n CO2 + 2n NADP(+).
  holo-[ACP] + acetyl-CoA = acetyl-[ACP] + CoA [RHEA:41788]
  holo-[ACP] + malonyl-CoA = malonyl-[ACP] + CoA [RHEA:41792]
  a (3R)-hydroxyacyl-[ACP] = a (2E)-enoyl-[ACP] + H2O [RHEA:13097]
  a 2,3-saturated acyl-[ACP] + NAD(+) = a (2E)-enoyl-[ACP] + NADH + H(+) [RHEA:10240]
  (9Z)-octadecenoyl-[ACP] + H2O = (9Z)-octadecenoate + holo-[ACP] + H(+) [RHEA:15057]
  Function: Fatty acid synthase subunit beta; part of the gene cluster that mediates the biosynthesis of gramillins A and B, bicyclic lipopeptides that induce cell death in maize leaves but not in wheat leaves (PubMed:30395461). The nonribosomal peptide synthetase GRA1 incorporates respectively a glutamic adic (Glu), a leucine (Leu), a serine (Ser), a hydroxyglutamine (HOGln), a 2-amino decanoic acid, and 2 cysteins (CysB and CysA) (Probable). The biosynthesis of 2-amino decanoic acid incorporated in gramillins could be initiated by a fatty acid synthase composed of the alpha and beta subunits FGSG_00036 and FGSG_11656 (Probable). The cytochrome P450 monooxygenase FGSG_15680 could hydroxylate the fatty acid chain (Probable). Subsequent oxidation to the ketone by the oxidoreductase FGSG_00048 and transamination by aminotransferase FGSG_00049 could form 2-amino-decanoic acid (Probable). On the other hand, FGSG_15680 could also be responsible for the HO-modified glutamine at the gamma-position (Probable). Whether hydroxylation occurs on the fully assembled product or on the Gln residue prior to assembly into the gramillins requires further proof (Probable). The thioredoxin FGSG_00043 could also be required for the disulfide-bond formation between CysA and CysB (Probable). The specific involvement of the remaining proteins from the cluster is more difficult to discern, but could have broader regulatory (FGSG_00040 and FGSG_11657) or enzymatic functions (FGSG_00044 and FGSG_00045) (Probable). The final C-domain of GRA1 does not possess the expected sequence of a termination CT domain, often implicated in macrocyclization and release of a cyclopeptidein fungal NRPs; and the thioesterase FGSG_00047 may act in concert with the terminal C-domain of GRA1 to catalyze the formation of the macrocyclic anhydride and release of the products (Probable).
  Evidence for the pathway: curator inference (PMID:30395461)
Member: Gramillins biosynthetic cluster protein FGSG_00038, gene FG00038, UniProt A0A098D1N7
  Function: Part of the gene cluster that mediates the biosynthesis of gramillins A and B, bicyclic lipopeptides that induce cell death in maize leaves but not in wheat leaves (PubMed:30395461). The nonribosomal peptide synthetase GRA1 incorporates respectively a glutamic adic (Glu), a leucine (Leu), a serine (Ser), a hydroxyglutamine (HOGln), a 2-amino decanoic acid, and 2 cysteins (CysB and CysA) (Probable). The biosynthesis of 2-amino decanoic acid incorporated in gramillins could be initiated by a fatty acid synthase composed of the alpha and beta subunits FGSG_00036 and FGSG_11656 (Probable). The cytochrome P450 monooxygenase FGSG_15680 could hydroxylate the fatty acid chain (Probable). Subsequent oxidation to the ketone by the oxidoreductase FGSG_00048 and transamination by aminotransferase FGSG_00049 could form 2-amino-decanoic acid (Probable). On the other hand, FGSG_15680 could also be responsible for the HO-modified glutamine at the gamma-position (Probable). Whether hydroxylation occurs on the fully assembled product or on the Gln residue prior to assembly into the gramillins requires further proof (Probable). The thioredoxin FGSG_00043 could also be required for the disulfide-bond formation between CysA and CysB (Probable). The specific involvement of the remaining proteins from the cluster is more difficult to discern, but could have broader regulatory (FGSG_00040 and FGSG_11657) or enzymatic functions (FGSG_00044 and FGSG_00045) (Probable). The final C-domain of GRA1 does not possess the expected sequence of a termination CT domain, often implicated in macrocyclization and release of a cyclopeptidein fungal NRPs; and the thioesterase FGSG_00047 may act in concert with the terminal C-domain of GRA1 to catalyze the formation of the macrocyclic anhydride and release of the products (Probable).
  Evidence for the pathway: curator inference (PMID:30395461)
Member: Gramillins biosynthetic cluster protein FGSG_00039, gene FG00039, UniProt I1R9A8
  Function: Part of the gene cluster that mediates the biosynthesis of gramillins A and B, bicyclic lipopeptides that induce cell death in maize leaves but not in wheat leaves (PubMed:30395461). The nonribosomal peptide synthetase GRA1 incorporates respectively a glutamic adic (Glu), a leucine (Leu), a serine (Ser), a hydroxyglutamine (HOGln), a 2-amino decanoic acid, and 2 cysteins (CysB and CysA) (Probable). The biosynthesis of 2-amino decanoic acid incorporated in gramillins could be initiated by a fatty acid synthase composed of the alpha and beta subunits FGSG_00036 and FGSG_11656 (Probable). The cytochrome P450 monooxygenase FGSG_15680 could hydroxylate the fatty acid chain (Probable). Subsequent oxidation to the ketone by the oxidoreductase FGSG_00048 and transamination by aminotransferase FGSG_00049 could form 2-amino-decanoic acid (Probable). On the other hand, FGSG_15680 could also be responsible for the HO-modified glutamine at the gamma-position (Probable). Whether hydroxylation occurs on the fully assembled product or on the Gln residue prior to assembly into the gramillins requires further proof (Probable). The thioredoxin FGSG_00043 could also be required for the disulfide-bond formation between CysA and CysB (Probable). The specific involvement of the remaining proteins from the cluster is more difficult to discern, but could have broader regulatory (FGSG_00040 and FGSG_11657) or enzymatic functions (FGSG_00044 and FGSG_00045) (Probable). The final C-domain of GRA1 does not possess the expected sequence of a termination CT domain, often implicated in macrocyclization and release of a cyclopeptidein fungal NRPs; and the thioesterase FGSG_00047 may act in concert with the terminal C-domain of GRA1 to catalyze the formation of the macrocyclic anhydride and release of the products (Probable).
  Evidence for the pathway: curator inference (PMID:30395461)
Member: Methyltransferase FGSG_00040, gene FG00040, UniProt I1R9A9, EC 2.1.1.-
  Function: Methyltransferase; part of the gene cluster that mediates the biosynthesis of gramillins A and B, bicyclic lipopeptides that induce cell death in maize leaves but not in wheat leaves (PubMed:30395461). The nonribosomal peptide synthetase GRA1 incorporates respectively a glutamic adic (Glu), a leucine (Leu), a serine (Ser), a hydroxyglutamine (HOGln), a 2-amino decanoic acid, and 2 cysteins (CysB and CysA) (Probable). The biosynthesis of 2-amino decanoic acid incorporated in gramillins could be initiated by a fatty acid synthase composed of the alpha and beta subunits FGSG_00036 and FGSG_11656 (Probable). The cytochrome P450 monooxygenase FGSG_15680 could hydroxylate the fatty acid chain (Probable). Subsequent oxidation to the ketone by the oxidoreductase FGSG_00048 and transamination by aminotransferase FGSG_00049 could form 2-amino-decanoic acid (Probable). On the other hand, FGSG_15680 could also be responsible for the HO-modified glutamine at the gamma-position (Probable). Whether hydroxylation occurs on the fully assembled product or on the Gln residue prior to assembly into the gramillins requires further proof (Probable). The thioredoxin FGSG_00043 could also be required for the disulfide-bond formation between CysA and CysB (Probable). The specific involvement of the remaining proteins from the cluster is more difficult to discern, but could have broader regulatory (FGSG_00040 and FGSG_11657) or enzymatic functions (FGSG_00044 and FGSG_00045) (Probable). The final C-domain of GRA1 does not possess the expected sequence of a termination CT domain, often implicated in macrocyclization and release of a cyclopeptidein fungal NRPs; and the thioesterase FGSG_00047 may act in concert with the terminal C-domain of GRA1 to catalyze the formation of the macrocyclic anhydride and release of the products (Probable).
  Evidence for the pathway: curator inference (PMID:30395461)
Member: Thioredoxin reductase FGSG_00043, gene FG00043, UniProt I1R9B0, EC 1.8.1.-
  Cofactors: FAD
  Function: Thioredoxin reductase; part of the gene cluster that mediates the biosynthesis of gramillins A and B, bicyclic lipopeptides that induce cell death in maize leaves but not in wheat leaves (PubMed:30395461). The nonribosomal peptide synthetase GRA1 incorporates respectively a glutamic adic (Glu), a leucine (Leu), a serine (Ser), a hydroxyglutamine (HOGln), a 2-amino decanoic acid, and 2 cysteins (CysB and CysA) (Probable). The biosynthesis of 2-amino decanoic acid incorporated in gramillins could be initiated by a fatty acid synthase composed of the alpha and beta subunits FGSG_00036 and FGSG_11656 (Probable). The cytochrome P450 monooxygenase FGSG_15680 could hydroxylate the fatty acid chain (Probable). Subsequent oxidation to the ketone by the oxidoreductase FGSG_00048 and transamination by aminotransferase FGSG_00049 could form 2-amino-decanoic acid (Probable). On the other hand, FGSG_15680 could also be responsible for the HO-modified glutamine at the gamma-position (Probable). Whether hydroxylation occurs on the fully assembled product or on the Gln residue prior to assembly into the gramillins requires further proof (Probable). The thioredoxin FGSG_00043 could also be required for the disulfide-bond formation between CysA and CysB (Probable). The specific involvement of the remaining proteins from the cluster is more difficult to discern, but could have broader regulatory (FGSG_00040 and FGSG_11657) or enzymatic functions (FGSG_00044 and FGSG_00045) (Probable). The final C-domain of GRA1 does not possess the expected sequence of a termination CT domain, often implicated in macrocyclization and release of a cyclopeptidein fungal NRPs; and the thioesterase FGSG_00047 may act in concert with the terminal C-domain of GRA1 to catalyze the formation of the macrocyclic anhydride and release of the products (Probable).
  Evidence for the pathway: curator inference (PMID:30395461)
Member: AB hydrolase superfamily protein FGSG_00044, gene FG00044, UniProt I1R9B1, EC 3.-.-.-
  Function: AB hydrolase superfamily protein; part of the gene cluster that mediates the biosynthesis of gramillins A and B, bicyclic lipopeptides that induce cell death in maize leaves but not in wheat leaves (PubMed:30395461). The nonribosomal peptide synthetase GRA1 incorporates respectively a glutamic adic (Glu), a leucine (Leu), a serine (Ser), a hydroxyglutamine (HOGln), a 2-amino decanoic acid, and 2 cysteins (CysB and CysA) (Probable). The biosynthesis of 2-amino decanoic acid incorporated in gramillins could be initiated by a fatty acid synthase composed of the alpha and beta subunits FGSG_00036 and FGSG_11656 (Probable). The cytochrome P450 monooxygenase FGSG_15680 could hydroxylate the fatty acid chain (Probable). Subsequent oxidation to the ketone by the oxidoreductase FGSG_00048 and transamination by aminotransferase FGSG_00049 could form 2-amino-decanoic acid (Probable). On the other hand, FGSG_15680 could also be responsible for the HO-modified glutamine at the gamma-position (Probable). Whether hydroxylation occurs on the fully assembled product or on the Gln residue prior to assembly into the gramillins requires further proof (Probable). The thioredoxin FGSG_00043 could also be required for the disulfide-bond formation between CysA and CysB (Probable). The specific involvement of the remaining proteins from the cluster is more difficult to discern, but could have broader regulatory (FGSG_00040 and FGSG_11657) or enzymatic functions (FGSG_00044 and FGSG_00045) (Probable). The final C-domain of GRA1 does not possess the expected sequence of a termination CT domain, often implicated in macrocyclization and release of a cyclopeptidein fungal NRPs; and the thioesterase FGSG_00047 may act in concert with the terminal C-domain of GRA1 to catalyze the formation of the macrocyclic anhydride and release of the products (Probable).
  Evidence for the pathway: curator inference (PMID:30395461)
Member: Probable thioesterase FGSG_00047, gene FG00047, UniProt I1R9B4, EC 3.1.-.-
  Function: Probable thioesterase; part of the gene cluster that mediates the biosynthesis of gramillins A and B, bicyclic lipopeptides that induce cell death in maize leaves but not in wheat leaves (PubMed:30395461). The nonribosomal peptide synthetase GRA1 incorporates respectively a glutamic adic (Glu), a leucine (Leu), a serine (Ser), a hydroxyglutamine (HOGln), a 2-amino decanoic acid, and 2 cysteins (CysB and CysA) (Probable). The biosynthesis of 2-amino decanoic acid incorporated in gramillins could be initiated by a fatty acid synthase composed of the alpha and beta subunits FGSG_00036 and FGSG_11656 (Probable). The cytochrome P450 monooxygenase FGSG_15680 could hydroxylate the fatty acid chain (Probable). Subsequent oxidation to the ketone by the oxidoreductase FGSG_00048 and transamination by aminotransferase FGSG_00049 could form 2-amino-decanoic acid (Probable). On the other hand, FGSG_15680 could also be responsible for the HO-modified glutamine at the gamma-position (Probable). Whether hydroxylation occurs on the fully assembled product or on the Gln residue prior to assembly into the gramillins requires further proof (Probable). The thioredoxin FGSG_00043 could also be required for the disulfide-bond formation between CysA and CysB (Probable). The specific involvement of the remaining proteins from the cluster is more difficult to discern, but could have broader regulatory (FGSG_00040 and FGSG_11657) or enzymatic functions (FGSG_00044 and FGSG_00045) (Probable). The final C-domain of GRA1 does not possess the expected sequence of a termination CT domain, often implicated in macrocyclization and release of a cyclopeptidein fungal NRPs; and the thioesterase FGSG_00047 may act in concert with the terminal C-domain of GRA1 to catalyze the formation of the macrocyclic anhydride and release of the products (Probable).
  Evidence for the pathway: curator inference (PMID:30395461)
Member: 2-oxoglutarate-dependent dioxygenase FGSG_00048, gene FG00048, UniProt I1R9B5, EC 1.14.-.-
  Cofactors: Fe(2+)
  Function: 2-oxoglutarate-dependent dioxygenase; part of the gene cluster that mediates the biosynthesis of gramillins A and B, bicyclic lipopeptides that induce cell death in maize leaves but not in wheat leaves (PubMed:30395461). The nonribosomal peptide synthetase GRA1 incorporates respectively a glutamic adic (Glu), a leucine (Leu), a serine (Ser), a hydroxyglutamine (HOGln), a 2-amino decanoic acid, and 2 cysteins (CysB and CysA) (Probable). The biosynthesis of 2-amino decanoic acid incorporated in gramillins could be initiated by a fatty acid synthase composed of the alpha and beta subunits FGSG_00036 and FGSG_11656 (Probable). The cytochrome P450 monooxygenase FGSG_15680 could hydroxylate the fatty acid chain (Probable). Subsequent oxidation to the ketone by the oxidoreductase FGSG_00048 and transamination by aminotransferase FGSG_00049 could form 2-amino-decanoic acid (Probable). On the other hand, FGSG_15680 could also be responsible for the HO-modified glutamine at the gamma-position (Probable). Whether hydroxylation occurs on the fully assembled product or on the Gln residue prior to assembly into the gramillins requires further proof (Probable). The thioredoxin FGSG_00043 could also be required for the disulfide-bond formation between CysA and CysB (Probable). The specific involvement of the remaining proteins from the cluster is more difficult to discern, but could have broader regulatory (FGSG_00040 and FGSG_11657) or enzymatic functions (FGSG_00044 and FGSG_00045) (Probable). The final C-domain of GRA1 does not possess the expected sequence of a termination CT domain, often implicated in macrocyclization and release of a cyclopeptidein fungal NRPs; and the thioesterase FGSG_00047 may act in concert with the terminal C-domain of GRA1 to catalyze the formation of the macrocyclic anhydride and release of the products (Probable).
  Evidence for the pathway: curator inference (PMID:30395461)
Member: NADH:flavin oxidoreductase FG08077, gene FG08077, UniProt I1RV17, EC 1.6.-.-
  Cofactors: FMN
  Function: NADH:flavin oxidoreductase; part of the gene cluster that mediates the biosynthesis of butenolide, a mycotoxin that shows antibiotic activity but does not seem to play a major role in the spread of head blight in wheat (PubMed:17175185). Butenolide is derived from glutamic acid via a 4-acetamido-2-butenoic acid intermediate (Probable). The predicted function of the NADH:flavin oxidoreductase FG08077, the cytochrome P450 monooxygenase FG08079, the decarboxylase FG08083, and the putative acetyltransferase FG08082 are consistent with this pathway, however, the respective activities of the butelonide biosynthesis cluster enzymes have still to be experimentally determined (Probable).
  Evidence for the pathway: curator inference (PMID:17175185)

Pathway: Mycotoxin biosynthesis in Gibberella zeae (strain ATCC MYA-4620 / CBS 123657 / FGSC 9075 / NRRL 31084 / PH-1) (Wheat head blight fungus) (Fusarium graminearum). (part 1 of 2)
